# NXPE3
Organism: Homo sapiens
Identifier: Q969Y0
Protein name: NXPE family member 3

Regulation collected from pathway and interaction resources:
- AR (Androgen receptor) regulates transcription of NXPE3 [HTRIdb; PMID 20610535]
- FOXP3 (Forkhead box protein P3) regulates transcription of NXPE3 [HTRIdb; PMID 20554955]

Intercellular roles and location: ecm, intracellular, secreted